MNXR181866: aldehyde dehydrogenase [NAD(P)+]

Reaction: (11E,13Z)-icosa-11,14-dienoate (MNXM30419) + NADPH (MNXM738702) = Eicosanal (MNXM51868) + NADP(+) (MNXM5) + H2O (WATER)
Not balanced or not checked.
EC numbers: 1.2.1.5 (aldehyde dehydrogenase [NAD(P)(+)])

The same reaction in each source database:
- ModelSEED rxn36554 (aldehyde dehydrogenase [NAD(P)+]; ALDEHYDE-DEHYDROGENASE-NADORNOP+-RXN.c.metaexp.CPD-7882_CPD-9844_NADP_NADPH; ALDH; aldehyde:NAD(P)+ oxidoreductase): H2O + NADP + eicosanal = NADPH + 6 H+ + (11E,13Z)-eicosadienoate
